Organism: Xanthomonas campestris pv. campestris (strain ATCC 33913 / DSM 3586 / NCPPB 528 / LMG 568 / P 25)

Member: Lipoprotein signal peptidase, gene lspA (XCC1156), UniProt Q8PBG5, EC 3.4.23.36
  Release of signal peptides from bacterial membrane prolipoproteins. Hydrolyzes -Xaa-Yaa-Zaa-|-(S,diacylglyceryl)Cys-, in which Xaa is hydrophobic (preferably Leu), and Yaa (Ala or Ser) and Zaa (Gly or Ala) have small, neutral side chains.
  Location: Cell inner membrane; Multi-pass membrane protein
  Function: This protein specifically catalyzes the removal of signal peptides from prolipoproteins.
  Evidence for the pathway: by sequence model

Pathway: lipoprotein biosynthesis (signal peptide cleavage) (protein modification) in Xanthomonas campestris pv. campestris (strain ATCC 33913 / DSM 3586 / NCPPB 528 / LMG 568 / P 25).
